Organism: Homo sapiens
EC: 2.3.1.15

## Function
Esterifies acyl-group from acyl-ACP to the sn-1 position of glycerol-3-phosphate, an essential step in glycerolipid biosynthesis.

## Reactions catalysed
Glycerol 3-phosphate + Long-chain fatty acyl-CoA  => 1-Acyl-sn-glycerol 3-phosphate  + Coenzyme A
CoA1 + Glycerol 3-phosphate => Coenzyme A + LysoPA(16:0/0:0)
Decanoyl-CoA + Glycerol 3-phosphate => Coenzyme A + LysoPA(10:0/0:0)
Palmityl-CoA + Glycerol 3-phosphate => Coenzyme A + LysoPA(16:0/0:0)
Stearoyl-CoA + Glycerol 3-phosphate => Coenzyme A + LysoPA(18:0/0:0)
Eicosanoyl-CoA + Glycerol 3-phosphate => Coenzyme A + LysoPA(20:0/0:0)
Palmitoleyl-CoA + Glycerol 3-phosphate => Coenzyme A + LysoPA(16:1(9Z)/0:0)
Oleoyl-CoA + Glycerol 3-phosphate => Coenzyme A + LysoPA(18:1(9Z)/0:0)
Gondoyl-CoA + Glycerol 3-phosphate => Coenzyme A + LysoPA(20:1(11Z)/0:0)
Linoleoyl-CoA + Glycerol 3-phosphate => Coenzyme A + LysoPA(18:2(9Z,12Z)/0:0)
Arachidonyl-CoA + Glycerol 3-phosphate => Coenzyme A + LysoPA(20:4(5Z,8Z,11Z,14Z)/0:0)
cis-Vaccenoyl-CoA + Glycerol 3-phosphate => Coenzyme A + LysoPA(18:1(11Z)/0:0)
α-Linolenoyl-CoA + Glycerol 3-phosphate => Coenzyme A + LysoPA(18:3(9Z,12Z,15Z)/0:0)
Eicosapentaenoyl-CoA + Glycerol 3-phosphate => Coenzyme A + LysoPA(20:5(5Z,8Z,11Z,14Z,17Z)/0:0)
Clupanodonoyl-CoA + Glycerol 3-phosphate => Coenzyme A + LysoPA(22:5(7Z,10Z,13Z,16Z,19Z)/0:0)
Docosahexaenoyl-CoA + Glycerol 3-phosphate => Coenzyme A + LysoPA(22:6(4Z,7Z,10Z,13Z,16Z,19Z)/0:0)
Octanoyl-CoA + Glycerol 3-phosphate => Coenzyme A + LysoPA(8:0/0:0)
Lauroyl-CoA + Glycerol 3-phosphate => Coenzyme A + LysoPA(12:0/0:0)
Pentadecanoyl-CoA + Glycerol 3-phosphate => Coenzyme A + LysoPA(15:0/0:0)
Tetradecanoyl-CoA  + Glycerol 3-phosphate => Coenzyme A + LysoPA(14:0/0:0)
Docosanoyl-CoA + Glycerol 3-phosphate => Coenzyme A + LysoPA(22:0/0:0)
Tetracosanoyl-CoA   + Glycerol 3-phosphate => Coenzyme A + LysoPA(24:0/0:0)
Myristoleoyl-CoA + Glycerol 3-phosphate => Coenzyme A + LysoPA(14:1(9Z)/0:0)
Meadoyl-CoA + Glycerol 3-phosphate => Coenzyme A + LysoPA(20:3(5Z,8Z,11Z)/0:0)
Erucoyl-CoA + Glycerol 3-phosphate => Coenzyme A + LysoPA(22:1(13Z)/0:0)
Nervonoyl-CoA + Glycerol 3-phosphate => Coenzyme A + LysoPA(24:1(15Z)/0:0)
γ-Linolenoyl-CoA + Glycerol 3-phosphate => Coenzyme A + LysoPA(18:3(6Z,9Z,12Z)/0:0)
Docosadienoyl-CoA + Glycerol 3-phosphate => Coenzyme A + LysoPA(22:2(13Z,16Z)/0:0)
Adrenoyl-CoA + Glycerol 3-phosphate => Coenzyme A + LysoPA(22:4(7Z,10Z,13Z,16Z)/0:0)
Osbondoyl-CoA + Glycerol 3-phosphate => Coenzyme A + LysoPA(22:5(4Z,7Z,10Z,13Z,16Z)/0:0)
Stearidonoyl-CoA + Glycerol 3-phosphate => Coenzyme A + LysoPA(18:4(6Z,9Z,12Z,15Z)/0:0)
Eicosatetraenoyl-CoA + Glycerol 3-phosphate => Coenzyme A + LysoPA(20:4(8Z,11Z,14Z,17Z)/0:0)
Nonadecanoyl-CoA + Glycerol 3-phosphate => Coenzyme A + LysoPA(19:0/0:0)
Heneicosanoyl-CoA + Glycerol 3-phosphate => Coenzyme A + LysoPA(21:0/0:0)
Eicosadienoyl-CoA + Glycerol 3-phosphate => Coenzyme A + LysoPA(20:2(11Z,14Z)/0:0)
Dihomo-γ-Linolenoyl-CoA + Glycerol 3-phosphate => Coenzyme A + LysoPA(20:3(8Z,11Z,14Z)/0:0)
Anteisoheneicosanoyl-CoA + Glycerol 3-phosphate => Coenzyme A + LysoPA(a-21:0/0:0)
Anteisopentacosanoyl-CoA + Glycerol 3-phosphate => Coenzyme A + LysoPA(a-25:0/0:0)
Isononadecanoyl-CoA + Glycerol 3-phosphate => Coenzyme A + LysoPA(i-19:0/0:0)
Isoeicosanoyl-CoA + Glycerol 3-phosphate => Coenzyme A + LysoPA(i-20:0/0:0)
Isoheneicosanoyl-CoA + Glycerol 3-phosphate => Coenzyme A + LysoPA(i-21:0/0:0)
Isodocosanoyl-CoA + Glycerol 3-phosphate => Coenzyme A + LysoPA(i-22:0/0:0)
Isotetracosanoyl-CoA + Glycerol 3-phosphate => Coenzyme A + LysoPA(i-24:0/0:0)
Anteisotridecanoyl-CoA + Glycerol 3-phosphate => Coenzyme A + LysoPA(a-13:0/0:0)
Isododecanoyl-CoA + Glycerol 3-phosphate => Coenzyme A + LysoPA(i-12:0/0:0)
Isotridecanoyl-CoA + Glycerol 3-phosphate => Coenzyme A + LysoPA(i-13:0/0:0)
Isotetradecanoyl-CoA + Glycerol 3-phosphate => Coenzyme A + LysoPA(i-14:0/0:0)

Enzyme or complex: Glycerol-3-phosphate acyltransferase (Glycerol-3-phosphate acyltransferase 1, mitochondrial, GPAM, UniProt Q9HCL2)